Text mining of the figure suggests these Homo sapiens genes: MTOR, TH, BDNF

Caption: Galangin attenuated MPTP-induced brain tissue injury in PD model mice, and the related mechanism may be related to the PI3K/AKT signaling pathway. MPTP-induced neuronal injury in the brain of PD model mice exhibited α-syn aggregation, decreased TH expression, increased inflammatory factor levels, and high autophagy levels. Activation of PI3K/AKT signaling pathway could alleviate the autophagy level to a certain extent, reduce inflammation, decrease α-syn aggregation and promote TH expression, and finally repair the activity of dopaminergic neurons. Therefore, we demonstrate the preventive and therapeutic potential of Galangin in attenuating PD, at least in part, by regulating the PI3K/AKT signaling pathway. MPTP, N-methyl-4-phenyl-1,2,3,6-tetrahydropyridine; PD, Parkinson’s disease; α-syn, α-synuclein; TH, tyrosine hydroxilase; PI3K, Phosphatidylinositol 3-Kinase; AKT, Protein Kinase B; mTOR, mechanistic target of rapamycin
Paper: Galangin reduces MPTP-induced dopamine neuron injury via the autophagy dependent-PI3K/AKT pathway. Liping Huang, et al. Front Aging Neurosci. 2025;17(NA). PMC12006098, F10
Pathway figure: Galangin attenuated MPTP-induced brain tissue injury in PD model mice, and the related mechanism may be related to the PI3K/AKT signaling pathway
